TASP1: innate immunity interactions
Curated in InnateDB. Organism: Homo sapiens.

- APP interacts with TASP1 (physical association). protein array, PMID 21832049